# PtsR regulon

Organism: Enterobacter sp. 638
Source: RegPrecise 3
Regulator type: Transcription factor
Regulation mode: repressor
Size: 2 genes in 1 operons
Method: comparative genomics reconstruction; positions are relative to the first gene's start codon

Regulated operons:
Operon ptsS-ptsR
  Sites: TAAGTAGAACGTTCTACTAA at -75 (score 7); CTACTAAAACGTTCTACTTA at -62 (score 6.5)
  ptsS (Ent638_0984): Sugar-specific PTS, IICBA component (EC 2.7.1.69)
  ptsR (Ent638_0983): Transcriptional regulator of uncharcterized sugar PTS system, LacI family

Biological process: Sugar utilization
Regulator family: LacI
Regulator locus tag: Ent638_0983
Regulog: PtsR - Enterobacteriales
